Organism: Homo sapiens

Regulation collected from pathway and interaction resources:
Signalling regulators without a cited paper, each acts on [this gene product]: HLA-C [Fantom5, STRING, iTALK]

Intercellular roles and location: receptor, transmembrane, transporter

Target: SLC9C2
Identifier: Q5TAH2
Protein name: Sodium/hydrogen exchanger 11